RHEA:66164: serotonin + butanoyl-CoA = N-butanoylserotonin + CoA + H(+)

Left side:
- serotonin [serotonin(1+)]: CHEBI:350546; formula C10H13N2O, charge 1; SMILES [NH3+]CCc1c[nH]c2ccc(O)cc12
- butanoyl-CoA [butyryl-CoA(4−)]: CHEBI:57371; formula C25H38N7O17P3S, charge -4; SMILES CCCC(=O)SCCNC(=O)CCNC(=O)[C@H](O)C(C)(C)COP(=O)([O-])OP(=O)([O-])OC[C@H]1O[C@@H](n2cnc3c(N)ncnc32)[C@H](O)[C@@H]1OP(=O)([O-])[O-]
Right side:
- N-butanoylserotonin: CHEBI:134070; formula C14H18N2O2, charge 0; SMILES CCCC(=O)NCCc1c[nH]c2ccc(O)cc12
- CoA [coenzyme A(4−)]: CHEBI:57287; formula C21H32N7O16P3S, charge -4; SMILES CC(C)(COP(=O)([O-])OP(=O)([O-])OC[C@H]1O[C@@H](n2cnc3c(N)ncnc32)[C@H](O)[C@@H]1OP(=O)([O-])[O-])[C@@H](O)C(=O)NCCC(=O)NCCS
- H(+) [hydron]: CHEBI:15378; formula H, charge 1; SMILES [H+]
Reaction SMILES (left to right): [NH3+]CCC1=CNC2=CC=C(O)C=C12.CCCC(=O)SCCNC(=O)CCNC(=O)[C@H](O)C(C)(C)COP(=O)([O-])OP(=O)([O-])OC[C@H]1O[C@@H](N2C=NC3=C2N=CN=C3N)[C@H](O)[C@@H]1OP(=O)([O-])[O-]>>CCCC(=O)NCCC1=CNC2=C1/C=C(O)\C=C/2.CC(C)(COP(=O)([O-])OP(=O)([O-])OC[C@H]1O[C@@H](N2C=NC3=C2N=CN=C3N)[C@H](O)[C@@H]1OP(=O)([O-])[O-])[C@@H](O)C(=O)NCCC(=O)NCCS.[H+]
Status: approved, chemically balanced.

Enzymes curated in Swiss-Prot (1 proteins, 1 organisms):
- Drosophila melanogaster (Fruit fly): AANATL2, Arylalkylamine N-acetyltransferase-like 2 (Q9VMG0; physiological direction left-to-right; experimental; PMID:26476413)

Literature: PMID:24444601
